Polypeptide chain elongation in Porphyromonas gingivalis (strain ATCC BAA-308 / W83)

Class: Protein biosynthesis

Member: Elongation factor P 1, gene efp1 (PG_0568), UniProt Q7MWN4
  Location: Cytoplasm
  Function: Involved in peptide bond synthesis. Stimulates efficient translation and peptide-bond synthesis on native or reconstituted 70S ribosomes in vitro. Probably functions indirectly by altering the affinity of the ribosome for aminoacyl-tRNA, thus increasing their reactivity as acceptors for peptidyl transferase (By similarity).
Member: Elongation factor P 2, gene efp2 (PG_1274), UniProt Q7MV32
  Location: Cytoplasm
  Function: Involved in peptide bond synthesis. Stimulates efficient translation and peptide-bond synthesis on native or reconstituted 70S ribosomes in vitro. Probably functions indirectly by altering the affinity of the ribosome for aminoacyl-tRNA, thus increasing their reactivity as acceptors for peptidyl transferase (By similarity).
